Relations of Homo sapiens MIR99A in Comparative Toxicogenomics Database, through Pathway Commons
Gene-to-gene relations here were derived automatically, often by joining two papers through a shared chemical. They need not mean that one gene acts on the other.

MIR99A has its expression controlled by IL6 [PMID 17621267].
MIR99A is affected by 17beta-estradiol [PMID 22950660, 30328349]; 17beta-hydroxy-5alpha-androstan-3-one [PMID 25846647]; 5-aza-2'-deoxycytidine [PMID 17621267]; Glyphosate [PMID 28711546]; U0126 [PMID 31587482]; benzyl isothiocyanate [PMID 31587482]; curcumin [PMID 31587482]; formaldehyde [PMID 21147603]; hydrogen peroxide [PMID 26339600]; mibolerone [PMID 25846647]; paracetamol [PMID 25092309, 27397436, 28545106]; progesterone [PMID 22950660, 30328349]; sodium arsenite [PMID 34032870].